L-evernosamine nitrososynthase
Rhea reaction RHEA:40555

Enzyme classification: EC 1.14.13.187, L-evernosamine nitrososynthase
Equation: dTDP-beta-L-evernosamine + 2 NADPH + 2 O2 + H(+) = dTDP-2,3,6-trideoxy-3-C-methyl-4-O-methyl-3-nitroso-beta-L-arabino-hexopyranose + 2 NADP(+) + 3 H2O
Left side:
- dTDP-beta-L-evernosamine [dTDP-β-L-evernosamine(1−)]: CHEBI:77144; formula C18H30N3O13P2, charge -1; SMILES CO[C@H]1[C@H](C)O[C@H](OP(=O)([O-])OP(=O)([O-])OC[C@H]2O[C@@H](n3cc(C)c(=O)[nH]c3=O)C[C@@H]2O)C[C@]1(C)[NH3+]
- H(+) [hydron]: CHEBI:15378; formula H, charge 1; SMILES [H+]
- 2 x NADPH [NADPH(4−)]: CHEBI:57783; formula C21H26N7O17P3, charge -4; SMILES NC(=O)C1=CN([C@@H]2O[C@H](COP(=O)([O-])OP(=O)([O-])OC[C@H]3O[C@@H](n4cnc5c(N)ncnc54)[C@H](OP(=O)([O-])[O-])[C@@H]3O)[C@@H](O)[C@H]2O)C=CC1
- 2 x O2 [dioxygen]: CHEBI:15379; formula O2, charge 0; SMILES O=O
Right side:
- dTDP-2,3,6-trideoxy-3-C-methyl-4-O-methyl-3-nitroso-beta-L-arabino-hexopyranose [dTDP-2,3,6-trideoxy-3-C-methyl-4-O-methyl-3-nitroso-β-L-arabino-hexopyranose(2−)]: CHEBI:77142; formula C18H27N3O14P2, charge -2; SMILES CO[C@H]1[C@H](C)O[C@H](OP(=O)([O-])OP(=O)([O-])OC[C@H]2O[C@@H](n3cc(C)c(=O)[nH]c3=O)C[C@@H]2O)C[C@]1(C)N=O
- 2 x NADP(+) [NADP(3−)]: CHEBI:58349; formula C21H25N7O17P3, charge -3; SMILES NC(=O)c1ccc[n+]([C@@H]2O[C@H](COP(=O)([O-])OP(=O)([O-])OC[C@H]3O[C@@H](n4cnc5c(N)ncnc54)[C@H](OP(=O)([O-])[O-])[C@@H]3O)[C@@H](O)[C@H]2O)c1
- 3 x H2O [water]: CHEBI:15377; formula H2O, charge 0; SMILES O
Reaction SMILES (left to right): CO[C@H]1[C@H](C)O[C@H](OP(=O)([O-])OP(=O)([O-])OC[C@H]2O[C@@H](N3C=C(C)C(=O)NC3=O)C[C@@H]2O)C[C@]1(C)[NH3+].NC(=O)C1=CN([C@@H]2O[C@H](COP(=O)([O-])OP(=O)([O-])OC[C@H]3O[C@@H](N4C=NC5=C4N=CN=C5N)[C@H](OP(=O)([O-])[O-])[C@@H]3O)[C@@H](O)[C@H]2O)C=CC1.NC(=O)C1=CN([C@@H]2O[C@H](COP(=O)([O-])OP(=O)([O-])OC[C@H]3O[C@@H](N4C=NC5=C4N=CN=C5N)[C@H](OP(=O)([O-])[O-])[C@@H]3O)[C@@H](O)[C@H]2O)C=CC1.O=O.O=O.[H+]>>CO[C@H]1[C@H](C)O[C@H](OP(=O)([O-])OP(=O)([O-])OC[C@H]2O[C@@H](N3C=C(C)C(=O)NC3=O)C[C@@H]2O)C[C@]1(C)N=O.NC(=O)C1=CC=C[N+]([C@@H]2O[C@H](COP(=O)([O-])OP(=O)([O-])OC[C@H]3O[C@@H](N4C=NC5=C4N=CN=C5N)[C@H](OP(=O)([O-])[O-])[C@@H]3O)[C@@H](O)[C@H]2O)=C1.NC(=O)C1=CC=C[N+]([C@@H]2O[C@H](COP(=O)([O-])OP(=O)([O-])OC[C@H]3O[C@@H](N4C=NC5=C4N=CN=C5N)[C@H](OP(=O)([O-])[O-])[C@@H]3O)[C@@H](O)[C@H]2O)=C1.[H]O[H].[H]O[H].[H]O[H]
Status: approved, chemically balanced.
Cross-references: MetaCyc RXN-15230; KEGG R10664
Comment: Multi-step reaction RHEA:40559 and RHEA:40563

Enzymes curated in Swiss-Prot (1 proteins, 1 organisms):
- Micromonospora sp. (strain ATCC 39149 / NRRL 15099 / SCC 1413): evdC, L-evernosamine nitrososynthase (C4RPA1; physiological direction left-to-right; experimental; PMID:18983146, PMID:20866105, PMID:23885759)

Literature: PMID:18983146, PMID:20866105
